D-erythrose 4-phosphate dehydrogenase
KEGG ortholog K03472
Symbol: epd
EC: 1.2.1.72

Reactions catalysed:
D-Erythrose 4-phosphate + NAD+ + H2O <=> 4-Phospho-D-erythronate + NADH + H+ (R01825)

Pathways:
Vitamin B6 metabolism (map00750)
Metabolic pathways (map01100)
Biosynthesis of cofactors (map01240)

Modules:
Pyridoxal phosphate biosynthesis, erythrose-4P => pyridoxal-P (M00124)

Functional classification:
Enzymes > 1. Oxidoreductases > 1.2  Acting on the aldehyde or oxo group of donors > 1.2.1  With NAD+ or NADP+ as acceptor > 1.2.1.72  erythrose-4-phosphate dehydrogenase

Genes in model organisms:
Escherichia coli K-12 MG1655: epd
Pseudomonas aeruginosa PAO1: epd

Cross-references:
COG: COG0057
GO: 0048001

References:
Zhao G et al. Biochemical characterization of gapB-encoded erythrose 4-phosphate dehydrogenase of Escherichia coli K-12 and its possible role in pyridoxal 5'-phosphate biosynthesis. J Bacteriol 177:2804-12 (1995) PMID:7751290
